Possible Homo sapiens genes, matched automatically to the figure's text: SMAD3, CCL17, CCL18, CCL5, ARG1, EGF, CCL22, CGAS, IL1B, CXCL10

Caption: Impact of radiation dose on macrophage polarization and immune response. Below the figure the following: Low radiation doses (< 2 Gy) polarize macrophages toward an immunosuppressive M2 phenotype through activation of the TGF‐β/SMAD3 and NF‐κB (p50) pathways, along with increased expression of CD206 and PD‐L1. M2 macrophages secrete immunosuppressive cytokines and growth factors including IL‐10, TGF‐β, VEGF, IL‐4, IL‐13, CCL5, CCL17, and CCL18, which inhibit CD8 + T‐cell activation, increase Tregs and MDSCs, and impair antigen presentation by dendritic cells, thereby promoting tumor progression. In contrast, high radiation doses (> 8 Gy) shift macrophage polarization toward a pro‐inflammatory M1 phenotype, characterized by activation of the STING (cGAS–STING) pathway and elevated expression of MHC‐I and MHC‐II molecules. M1 macrophages produce pro‐inflammatory mediators such as TNF‐α, IL‐2, IL‐6, IL‐8, IL‐12, IL‐23, IL‐1β, iNOS, NO, IFN, ROS, and CXCL10, enhancing antigen presentation, stimulating type I interferon responses (IFN‐α/β), and promoting CD8 + T‐cell and dendritic cell activation. This M1‐dominant environment contributes to the generation of neoantigens, supports the abscopal effect, and fosters systemic anti‐tumor immunity
Paper: Radiotherapy and Immune System Interactions Historical Perspectives and Clinical Advancements. Safiy Yahia, et al. Mol Carcinog. 2026 Mar 19;65(6). PMC13178414, F1
Pathway figure: Impact of radiation dose on macrophage polarization and immune response
